# glutamate receptor ionotropic, NMDA 2D
KEGG ortholog K05212
Symbol: GRIN2D

## Pathways
- Calcium signaling pathway (map04020)
- cAMP signaling pathway (map04024)
- Neuroactive ligand-receptor interaction (map04080)
- Neuroactive ligand signaling (map04082)
- Circadian entrainment (map04713)
- Long-term potentiation (map04720)
- Glutamatergic synapse (map04724)
- map04900 (map04900)
- Alzheimer disease (map05010)
- Amyotrophic lateral sclerosis (map05014)
- Spinocerebellar ataxia (map05017)
- Prion disease (map05020)
- Pathways of neurodegeneration - multiple diseases (map05022)
- Cocaine addiction (map05030)
- Amphetamine addiction (map05031)
- Nicotine addiction (map05033)
- Alcoholism (map05034)

## Diseases
- Early infantile epileptic encephalopathy (H00606)

## Functional classification
- KEGG Orthology (KO) > Brite Hierarchies > Protein families: signaling and cellular processes > Ion channels
- Ion channels > Ligand-gated channels > Glutamate (ionotropic)

## Genes in model organisms
- Homo sapiens (human): GRIN2D
- Mus musculus (house mouse): Grin2d
- Rattus norvegicus (rat): Grin2d
- Danio rerio (zebrafish): grin2db, grin2da

## Cross-references
- GO: 0004972 0005234
- TC: 1.A.10.1

## References
- Hess SD et al. Functional characterization of human N-methyl-D-aspartate subtype 1A/2D receptors. J Neurochem 70:1269-79 (1998) PMID:9489750
